Caption: RDR6-dependent RNA-directed DNA methylation pathway. Host cells recognise nonself RNAs by distinctive features such as reduced translational efficiency and ribosome stalling caused by various factors. These RNAs are subsequently directed to siRNA bodies through mechanisms that remain unclear. The assembly of siRNA bodies relies on SGS3-driven phase separation, which recruits RDR6 to these sites. The resulting siRNAs then trigger RNA interference (RNAi) and initiate de novo DNA methylation. In diagrams, closed circles attached to DNA represent methylation, while ribosomes are shown in blue aligned along RNAs
Paper: Small RNA, big defence: Early epigenetic responses to genetic invasion. Seunghui Mun, et al. Quant Plant Biol. 2025;6(NA). PMC12658303, F1
Pathway figure: RDR6-dependent RNA-directed DNA methylation pathway
